GT1b + N-Acetylneuraminate <=> GQ1b + H2O
KEGG reaction R05996

Equation:
GT1b + N-Acetylneuraminate <=> GQ1b + H2O

Compounds:
- H2O (C00001, H2O)
- N-Acetylneuraminate (C00270, C11H19NO9)

Enzymes:
- exo-alpha-sialidase (EC 3.2.1.18)

Comment:
- Same as: R05115
